Ionotropic activity of kainate receptors

Organism: Homo sapiens
Source: Reactome R-HSA-451306

Parent pathway: Activation of kainate receptors upon glutamate binding
Child pathways:
- Activation of Na-permeable kainate receptors
- Activation of Ca-permeable Kainate Receptor

Kainate receptors are either Ca2+ permeable or impermeable depending on the composition of the receptor and the editing status of subunits GluR5 and GluR6 (GRIK1 and 2).
Evidence (PubMed): 16847640

Members (sub-pathways included) (10): CALM1, DLG1, DLG3, DLG4, GRIK1, GRIK2, GRIK3, GRIK4, GRIK5, NCALD